ADSS1 (Homo sapiens): relations recorded in PathBank
Pathway Commons derived these pairs by rule from the database's reactions. Any PMIDs belong to those reactions, and may not test the pair.

ADSS1 catalyses a step that follows the step catalysed by GOT2.
ADSS1 catalyses a step that precedes the step catalysed by GOT2.